Dgkz (MGI:MGI:1278339)
Organism: Mus musculus
Type: Gene Ontology causal activity model

Annotated activities:
- Dgkz has enzyme inhibitor activity [direct assay: PMID 15894621]
- Dgkz acts causally upstream of or within negative regulation of Ras protein signal transduction [mutant phenotype: PMID 15894621]